Deleted DMD to dystrophin-associated protein complex
KEGG network element N00465, Homo sapiens
Type: Variant

Definition:
(DAG1+(SNTA1,SNTB1,SNTB2,SNTG1,SNTG2)+DTNA) // DMD* // (ACTB,ACTG1)

Steps:
(1) (DAG1+(SNTA1,SNTB1,SNTB2,SNTG1,SNTG2)+DTNA) has lost its interaction with DMD*.
(2) DMD* has lost its interaction with (ACTB,ACTG1).

Variants:
1756v1 (DMD*)  DMD mutation

Genes:
DAG1; dystroglycan 1 (GeneID 1605)
SNTA1; syntrophin alpha 1 (GeneID 6640)
SNTB1; syntrophin beta 1 (GeneID 6641)
SNTB2; syntrophin beta 2 (GeneID 6645)
SNTG1; syntrophin gamma 1 (GeneID 54212)
SNTG2; syntrophin gamma 2 (GeneID 54221)
DTNA; dystrobrevin alpha (GeneID 1837)
DMD; dystrophin (GeneID 1756)
ACTB; actin beta (GeneID 60)
ACTG1; actin gamma 1 (GeneID 71)

Diseases:
Duchenne muscular dystrophy (H01963)

References:
Nowak KJ and Davies KE. Duchenne muscular dystrophy and dystrophin: pathogenesis and opportunities for treatment. EMBO Rep 5:872-6 (2004) doi:10.1038/sj.embor.7400221
Malhotra SB et al. Frame-shift deletions in patients with Duchenne and Becker muscular dystrophy. Science 242:755-9 (1988) PMID:3055295
